valinomycin biosynthesis (MetaCyc pathway; reactions matched in BKMS-react)

-  (EC 6.2.1): holo-[valyl-carrier protein] + L-valine + ATP = L-valyl-[valyl-carrier protein] + AMP + diphosphate
   note: natural substrates, protein
   ids: MetaCyc RXN-22843
-  (EC 6.2.1): holo-[valyl-carrier protein] + L-valine + ATP = D-valyl-[valyl-carrier protein] + AMP + diphosphate
   note: natural substrates, protein
   ids: MetaCyc RXN-22846
-  (EC 6.2.1): 3-methyl-2-oxobutanoate + holo-[3-methyl-2-oxobutanoyl-carrier protein] + ATP + NADPH + H+ = (2R)-2-hydroxy-3-methylbutanoyl-[3-methyl-2-oxobutanoyl-carrier protein] + AMP + diphosphate + NADP+
   note: natural substrates, protein
   ids: MetaCyc RXN-22849
-  (EC 6.2.1): pyruvate + holo-[pyruvoyl-carrier protein] + ATP + NADPH + H+ = S-lactoyl-[pyruvoyl-carrier protein] + AMP + diphosphate + NADP+
   note: natural substrates, protein
   ids: MetaCyc RXN-22853
- no enzyme assigned: (2R)-2-hydroxy-3-methylbutanoyl-[3-methyl-2-oxobutanoyl-carrier protein] + D-valyl-[valyl-carrier protein] + S-lactoyl-[pyruvoyl-carrier protein] + L-valyl-[valyl-carrier protein] = D-Hiv-D-Val-L-Lac-L-Val-[valyl-carrier protein] + holo-[3-methyl-2-oxobutanoyl-carrier protein] + holo-[pyruvoyl-carrier protein] + holo-[valyl-carrier protein] + H+
   note: natural substrates, protein
   ids: MetaCyc RXN-22841
- no enzyme assigned: D-Hiv-D-Val-L-Lac-L-Val-[valyl-carrier protein] + terminal thioesterase domain = D-Hiv-D-Val-L-Lac-L-Val-[thioesterase domain] + holo-[valyl-carrier protein]
   note: natural substrates, protein
   ids: MetaCyc RXN-22855
- no enzyme assigned: D-Hiv-D-Val-L-Lac-L-Val-[valyl-carrier protein] + D-Hiv-D-Val-L-Lac-L-Val-[thioesterase domain] = (D-Hiv-D-Val-L-Lac-L-Val)3-[thioesterase domain] + holo-[valyl-carrier protein]
   note: natural substrates, protein
   ids: MetaCyc RXN-22856
- no enzyme assigned: (D-Hiv-D-Val-L-Lac-L-Val)3-[thioesterase domain] = valinomycin + terminal thioesterase domain
   note: natural substrates, protein
   ids: MetaCyc RXN-22840
Gene names in square brackets are Swiss-Prot proteins with that EC number.